The Ubiquitin-mediated proteolysis of Aux/IAA proteins regulates auxin response
Molecular aspects of somatic-to-embryogenic transition in plants. Omid Karami, et al. J Chem Biol. 2009 Nov;2(4):177-190. PMC2763145, F3

The Ubiquitin-mediated proteolysis of Aux/IAA proteins regulates auxin response. In the absence of an auxin stimulus, Aux/ IAA proteins inhibit ARF transcriptional activity by forming heterodimers. Auxin perception (by an unknown receptor) targets the Aux/IAA proteins to the SCFTIR1 complex, resulting in their ubiquitination and degradation, thereby derepressing the ARF transcription factors. Among the ARF targets are the Aux/IAA genes themselves, which produce nascent Aux/IAA proteins that restore repression upon the pathway in a negative feedback loop
